Automatic matches of the figure's words to Homo sapiens gene names (unchecked): ACE2, TMPRSS2, VWF, C6, C7, C9, AR

Caption: a | Severe acute respiratory syndrome coronavirus 2 (SARS-CoV-2) directly infects endothelial cells owing to their high expression levels of angiotensin-converting enzyme 2 (ACE2) and transmembrane protease serine 2 (TMPRSS2). After binding by SARS-CoV-2, ACE2 is internalized, and the lack of ACE2 on endothelial cells favours the progression of inflammatory and thrombotic processes triggered by local angiotensin II (Ang II) hyperactivity. Inhibition of ACE2 by binding of SARS-CoV-2 reduces the ACE2-mediated conversion of Ang II to Ang 1–7, the vasoactive ligand of the MAS receptor. The reduction of MAS receptor activation induces a pro-inflammatory phenotype through increased activation of type 1 angiotensin receptors (AT1R). Additionally, the reduction in levels of ACE2 limits the degradation of des-Arg9 bradykinin (DABK) into inactive peptides, ultimately leading to increased pro-thrombotic signalling via the activation of bradykinin receptors (BKRs). b | SARS-CoV-2 also activates the complement system — an integral component of the innate immune response. The complement cascade can be activated by three different pathways, the classical, the lectin and the alternative pathway, that resolve around the formation of the C3 convertases that cleave C3, generating the pro-inflammatory peptide C3a and large amount of C3b that opsonizes pathogens. C3b also forms the C5 convertase, which leads to release of the potent anaphylatoxin C5a, as well as the fragment C5b, responsible for the formation of the membrane attack complex (MAC) C5b–9 on target cells, which is considered to be the terminal event of complement activation. In addition, complexes of SARS-CoV-2-specific antibodies and viral antigens might induce endothelial cell injury through activation of the C1 complex of the classical pathway and induction of antibody-dependent cytotoxicity (ADC). c | Pro-inflammatory cytokines and chemokines released by activated macrophages amplify the vicious cycle of vascular integrity disruption, vessel coagulation and thrombosis by degrading the endothelial glycocalyx, activating the coagulation system and dampening anticoagulant mechanisms. The adhesive phenotype of endothelial cells induced by inflammatory cytokines and chemokines promotes infiltration of neutrophils, which produce large amounts of histotoxic mediators, including reactive oxygen species (ROS) and neutrophil extracellular traps (NETs), ultimately leading to injury of endothelial cells. d | Activated endothelial cells initiate coagulation by expressing P-selectin, von Willebrand factor (vWf) and fibrinogen, leading to massive platelet binding, fibrin formation and clotting of red blood cells (RBCs), ultimately resulting in systemic thrombosis and disseminated intravascular coagulation.
Paper: Immunity, endothelial injury and complement-induced coagulopathy in COVID-19. Luca Perico, et al. Nat Rev Nephrol. 2020 Oct 19 :1-19. PMC7570423, F3
Pathway figure: Immunity, endothelial injury and complement-induced coagulopathy in COVID-19
